# CBL-INTERACTING_SERIONE-THREONINE_PROTEIN_KINASES_(ATCIPKS)

Organism: Arabidopsis thaliana
Source: PlantGSEA

CBL-interacting serione-threonine Protein Kinases (AtCIPKs)

Genes (25):
CIPK1, CIPK12, CIPK13, CIPK15, CIPK16, CIPK17, CIPK18, CIPK19, CIPK2, CIPK20, CIPK21, CIPK22, CIPK23, CIPK25, CIPK3, CIPK4, CIPK5, CIPK7, CIPK8, CIPK9, SIP1, SIP3, SIP4, SOS2, SR1

Collection: other
